A glycan

Properties:
* Mass: 472.4
* Composition: (Gal)1 (LFuc)1 (LRha)1

The glycan described above: (Gal)1 (LFuc)1 (LRha)1
KEGG glycan G09342

Cross-references:
* CCSD
* GlyTouCan: G03158EO
* JCGGDB: JCGG-STR014655
